# RNA-binding protein 7
KEGG ortholog K13188
Symbol: RBM7

Functional classification
KEGG Orthology (KO) > Brite Hierarchies > Protein families: genetic information processing > Spliceosome
Spliceosome > Other splicing related proteins > Spliceosome associated proteins (SAPs) > RNA binding proteins (RBPs)

Genes in model organisms
Homo sapiens (human): RBM7
Mus musculus (house mouse): Rbm7
Drosophila melanogaster (fruit fly): CG11454
Caenorhabditis elegans (nematode): rbm-7
Rattus norvegicus (rat): Rbm7
Danio rerio (zebrafish): rbm7

References
Guo TB et al. Spermatogenetic expression of RNA-binding motif protein 7, a protein that interacts with splicing factors. J Androl 24:204-14 (2003) doi:10.1002/j.1939-4640.2003.tb02664.x
